References for The Actinobacterial Phage Holin (HolSD) Family (TC 1.E.63)

Lu, N., Y. Sun, Q. Wang, Y. Qiu, Z. Chen, Y. Wen, S. Wang, and Y. Song. (2019). Cloning and characterization of endolysin and holin from Streptomyces avermitilis bacteriophage phiSASD1 as potential novel antibiotic candidates. Int J Biol Macromol. [Epub: Ahead of Print]